Organism: Mus musculus

Receptors in cell-cell communication lists:
1. Npr2 (Atrial natriuretic peptide receptor 2): listed by Baccin 2020, Cain 2020, CellChatDB v2, CellTalkDB, ConnectomeDB2025, Ding 2016, LIANA mouse consensus, NicheNet v1, OmniPath ligrecextra, Skelly 2018, Yuzwa 2016; NPR2 signalling; secreted signaling; KEGG: mmu04080; stimulation; secreted ligand; curators' verdict: correct; PMID 29934640, 25202235, 29501420, 12709393, 1309330, 1672777, 19805384, 11952095, 29934642, 1660465
2. Npr3 (Atrial natriuretic peptide receptor 3): listed by Baccin 2020, Cain 2020, CellTalkDB, ConnectomeDB2025, Ding 2016, LIANA mouse consensus, NicheNet v1, OmniPath ligrecextra, Skelly 2018, Yuzwa 2016; inferred from the human pair; predicted; stimulation; secreted ligand; curators' verdict: not expressed; PMID 25202235, 11533490, 1309330, 1672777, 1660465
3. Npr1 (Atrial natriuretic peptide receptor 1): listed by CellTalkDB, ConnectomeDB2025, LIANA mouse consensus, NicheNet v1; inferred from the human pair; predicted; PMID 15911072, 39261724, 7901875

Ligand: Nppc
Protein name: C-type natriuretic peptide